ModelSEED biochemistry: compounds

naproxol (cpd47126): formula C14H16O2, charge 0, mass 216.279; SMILES COc1ccc2cc([C@H](C)CO)ccc2c1; InChIKey LTRANDSQVZFZDG-SNVBAGLBSA-N; synonyms (-)-(S)-6-methoxy-beta-methyl-2-naphthaleneethanol; (-)-2-(6-methoxy-2-naphthyl)-1-propanol; (-)-6-methoxy-beta-methyl-2-naphthaleneethanol; (2S)-2-(6-methoxy-2-naphthyl)propan-1-ol; (S)-(-)-2-(6-methoxy-2-naphthyl)-1-propanol; MetaCyc CPD-25068
clonixin (cpd47128): formula C13H10ClN2O2, charge -1, mass 261.687; SMILES Cc1c(Cl)cccc1Nc1ncccc1C(=O)[O-]; InChIKey CLOMYZFHNHFSIQ-UHFFFAOYSA-M; synonyms 2-(2'-Methyl-3'-chloro)anilinonicotinic acid; 2-(3-Chloro-2-methylanilino)nicotinic acid; 2-(3-Chloro-o-toluidino)nicotinic acid; 2-[(3-chloro-2-methylphenyl)amino]nicotinic acid; CBA 93626; Clonixic acid; Sch 10304; clonixine; MetaCyc CPD-25199
baicalin (cpd47129): MetaCyc CPD-25173
ibufenac (cpd47130): formula C12H15O2, charge -1, mass 191.249; SMILES CC(C)Cc1ccc(CC(=O)[O-])cc1; InChIKey CYWFCPPBTWOZSF-UHFFFAOYSA-M; synonyms (4-isobutylphenyl)acetic acid; (p-Isobutylphenyl)acetic acid; 4-(2-Methylpropyl)benzeneacetic acid; 4-Isobutylphenylacetic acid; Dytransin; Ibunac; ibufenaco; ibufenacum; MetaCyc CPD-25155
bromfenac (cpd47131): formula C15H11BrNO3, charge -1, mass 333.161; SMILES Nc1c(CC(=O)[O-])cccc1C(=O)c1ccc(Br)cc1; InChIKey ZBPLOVFIXSTCRZ-UHFFFAOYSA-M; synonyms 2-amino-3-(4-bromobenzoyl)benzeneacetic acid; [2-Amino-3-(4-bromo-benzoyl)-phenyl]-acetic acid; [2-amino-3-(4-bromobenzoyl)phenyl]acetic acid; bromfenaco; bromfenacum; MetaCyc CPD-25115
deracoxib (cpd47132): formula C17H14F3N3O3S, charge 0, mass 397.371; SMILES COc1ccc(-c2cc(C(F)F)nn2-c2ccc(S(N)(=O)=O)cc2)cc1F; InChIKey WAZQAZKAZLXFMK-UHFFFAOYSA-N; synonyms 4-[3-(difluoromethyl)-5-(3-fluoro-4-methoxyphenyl)-1H-pyrazol-1-yl]benzenesulfonamide; Deramaxx; SC 046; SC 46; SC 59046; SC-59046; deracoxibum; MetaCyc CPD-25099
apazone (cpd47133): formula C16H20N4O2, charge 0, mass 300.36; SMILES CCCc1c([O-])n2c(N(C)C)[nH+]c3ccc(C)cc3n2c1=O; InChIKey VECZDVJCSZXAPJ-UHFFFAOYSA-N; synonyms 1,2-Dihydro-3-dimethylamino-7-methyl-1,2-(propylmalonyl)-1,2,4-benzotriazine; 3-Dimethylamino-7-methyl-1,2-(n-propylmalonyl)-1,2-dihydro-1,2,4-benzotriazine; 5-(Dimethylamino)-9-methyl-2-propyl-1H-pyrazolo(1,2-a)(1,2,4)benzotriazine-1,3(2H)-dione; 5-(dimethylamino)-9-methyl-2-propyl-1H-pyrazolo[1,2-a][1,2,4]benzotriazine-1,3(2H)-dione; Azapropazon; Azapropazone; azapropazona; azapropazonum; MetaCyc CPD-25064
bumadizone calcium (cpd47134): formula C38H42CaN4O6, mass 690.852; MetaCyc CPD-24879
4-(methylamino)antipyrine (cpd47135): formula C12H15N3O, charge 0, mass 217.27; SMILES CNc1c(C)n(C)n(-c2ccccc2)c1=O; InChIKey JILCEWWZTBBOFS-UHFFFAOYSA-N; synonyms 1,5-dimethyl-4-(methylamino)-2-phenyl-1,2-dihydro-3H-pyrazol-3-one; 4-methylaminoantipyrine; 4-methylaminophenazone; 4-monomethylaminoantipyrine; 4-monomethylaminophenazone; noramidopyrine; noraminopyrine; MetaCyc CPD-25196
benzydamine (cpd47136): formula C19H24N3O, charge 1, mass 309.41; SMILES C[NH+](C)CCCOc1nn(Cc2ccccc2)c2ccccc12; InChIKey CNBGNNVCVSKAQZ-UHFFFAOYSA-O; synonyms 1-Benzyl-3-(3-(dimethylamino)propoxy)-1H-indazole; 3-[(1-benzyl-1H-indazol-3-yl)oxy]-N,N-dimethylpropan-1-aminie; N,N-dimethyl-3-[[1-(phenylmethyl)-3-indazolyl]oxy]-1-propanamine; bencidamina; benzidamine; benzindamine; benzydamide; benzydaminum; MetaCyc CPD-25168
droxicam (cpd47137): formula C16H11N3O5S, charge 0, mass 357.34; SMILES CN1c2c(oc(=O)n(-c3ccccn3)c2=O)-c2ccccc2S1(=O)=O; InChIKey OEHFRZLKGRKFAS-UHFFFAOYSA-N; synonyms 5-methyl-3-(pyridin-2-yl)-2H,5H-[1,3]oxazino[5,6-c][1,2]benzothiazine-2,4(3H)-dione 6,6-dioxide; droxicamum; MetaCyc CPD-25152
acemetacin (cpd47138): formula C21H17ClNO6, charge -1, mass 414.821; SMILES COc1ccc2c(c1)c(CC(=O)OCC(=O)[O-])c(C)n2C(=O)c1ccc(Cl)cc1; InChIKey FSQKKOOTNAMONP-UHFFFAOYSA-M; synonyms Acemix; Emflex; K 708; K-708; Rantudil; Solart; TV-1322; TVX 3322; MetaCyc CPD-25134
apremilast (cpd47139): formula C22H24N2O7S, charge 0, mass 460.501; SMILES CCOc1cc([C@@H](CS(C)(=O)=O)N2C(=O)c3cccc(NC(C)=O)c3C2=O)ccc1OC; InChIKey IMOZEMNVLZVGJZ-QGZVFWFLSA-N; synonyms CC 10004; CC-10004; CC10004; N-{2-[(1S)-1-(3-ethoxy-4-methoxyphenyl)-2-(methylsulfonyl)ethyl]-1,3-dioxo-2,3-dihydro-1H-isoindol-4-yl}acetamide; OTEZLA; apremilastum; MetaCyc CPD-25112
eletriptan (cpd47140): formula C22H27N2O2S, charge 1, mass 382.52; SMILES C[NH+]1CCC[C@@H]1Cc1c[nH]c2ccc(CCS(=O)(=O)c3ccccc3)cc12; InChIKey PWVXXGRKLHYWKM-LJQANCHMSA-O; synonyms 3-{[(2R)-1-methylpyrrolidin-2-yl]methyl}-5-[2-(phenylsulfonyl)ethyl]-1H-indole; eletriptanum; MetaCyc CPD-25096
bromfenac sodium salt (cpd47141): formula C15H11BrNNaO3, mass 356.151; synonyms Sodium; [2-amino-3-(4-bromo-benzoyl)-phenyl]-acetate; sodium [2-amino-3-(4-bromobenzoyl)phenyl]acetate; MetaCyc CPD-25079
pirfenidone (cpd47143): formula C12H11NO, charge 0, mass 185.225; SMILES Cc1ccc(=O)n(-c2ccccc2)c1; InChIKey ISWRGOKTTBVCFA-UHFFFAOYSA-N; synonyms 5-methyl-1-phenylpyridin-2(1H)-one; AMR 69; AMR-69; Esbriet; pirfenidona; pirfenidonum; MetaCyc CPD-25061
olsalazine sodium (cpd47144): formula C14H8N2Na2O6, mass 346.207; MetaCyc CPD-24876
4-aminoantipyrine (cpd47145): formula C11H13N3O, charge 0, mass 203.243; SMILES Cc1c(N)c(=O)n(-c2ccccc2)n1C; InChIKey RLFWWDJHLFCNIJ-UHFFFAOYSA-N; synonyms 4-AAP; 4-Amino-2,3-dimethyl-1-phenyl-3-pyrazolin-5-one; 4-Aminoantipyrene; 4-Aminophenazone; 4-amino-1,5-dimethyl-2-phenyl-1,2-dihydro-3H-pyrazol-3-one; Aminoantipyrin; Aminoantipyrine; Aminoazophenazone; MetaCyc CPD-25193
lumiracoxib (cpd47146): formula C15H12ClFNO2, charge -1, mass 292.717; SMILES Cc1ccc(Nc2c(F)cccc2Cl)c(CC(=O)[O-])c1; InChIKey KHPKQFYUPIUARC-UHFFFAOYSA-M; synonyms 2-((2-chloro-6-fluorophenyl)amino)-5-methylbenzeneacetic acid; COX 189; COX-189; COX189; Prexige; lumiracoxibum; {2-[(2-chloro-6-fluorophenyl)amino]-5-methylphenyl}acetic acid; MetaCyc CPD-25149
shamixanthone (cpd47147): formula C25H26O5, charge 0, mass 406.477; SMILES C=C(C)[C@H]1COc2c(C)cc3oc4c(CC=C(C)C)ccc(O)c4c(=O)c3c2[C@@H]1O; InChIKey MXGMZMKTWCNKRS-OPAMFIHVSA-N; synonyms (1R,2S)-1,11-dihydroxy-5-methyl-8-(3-methylbut-2-en-1-yl)-2-(prop-1-en-2-yl)-2,3-dihydropyrano[3,2-a]xanthen-12(1H)-one; MetaCyc CPD-23472
miroprofen (cpd47148): formula C16H13N2O2, charge -1, mass 265.291; SMILES CC(C(=O)[O-])c1ccc(-c2cn3ccccc3n2)cc1; InChIKey OJGQFYYLKNCIJD-UHFFFAOYSA-M; synonyms 2-(p-(2-Imidazo(1,2-a)pyridyl)phenyl)propionic acid; 2-[4-(imidazo[1,2-a]pyridin-2-yl)phenyl]propanoic acid; 4-Imidazo(1,2-a)pyridin-2-yl-alpha-methylbenzeneacetic acid; Y 9213; Y-9213; miroprofene; miroprofeno; miroprofenum; MetaCyc CPD-25109
vedaprofen (cpd47149): formula C19H21O2, charge -1, mass 281.374; SMILES CC(C(=O)[O-])c1ccc(C2CCCCC2)c2ccccc12; InChIKey VZUGVMQFWFVFBX-UHFFFAOYSA-M; synonyms (+-)-4-cyclohexyl-alpha-methyl-1-naphthaleneacetic acid; (+-)-vedaprofen; (RS)-vedaprofen; DL-vedaprofen; rac-2-(4-cyclohexyl-1-naphthyl)propanoic acid; racemic vedaprofen; vedaprofene; vedaprofeno; MetaCyc CPD-25093
oxyphenbutazone hydrate (cpd47150): formula C19H21N2O4, charge -1, mass 342.394; SMILES CCCCc1c([O-])n(-c2ccc(O)cc2)n(-c2ccccc2)c1=O.O; InChIKey KNIDLVVYAQCHSA-UHFFFAOYSA-M; synonyms 4-Butyl-1-(p-hydroxyphenyl)-2-phenyl-3,5-pyrazolidinedione monohydrate; 4-butyl-1-(4-hydroxyphenyl)-2-phenylpyrazolidine-3,5-dione hydrate; 4-butyl-1-(4-hydroxyphenyl)-2-phenylpyrazolidine-3,5-dione--water (1/1); Tandearil; oxyphenbutazone monohydrate; MetaCyc CPD-25075
kebuzone (cpd47151): formula C19H17N2O3, charge -1, mass 322.363; SMILES CC(=O)CCc1c([O-])n(-c2ccccc2)n(-c2ccccc2)c1=O; InChIKey PVAFZFYWGYPVKB-UHFFFAOYSA-M; synonyms 1,2-Diphenyl-4-(gamma-ketobutyl)-3,5-pyrazolidinedione; 4-(3-Oxobutyl)-1,2-diphenyl-3,5-pyrazolidinedione; Ketophenylbutazone; Ketophenylbutazonum; kebuzonum; quebuzona; MetaCyc CPD-25058
dithiosalicylate (cpd47152): formula C7H6OS2, charge 0, mass 170.244; SMILES Oc1ccccc1C(=S)S; InChIKey AJQLEJAVGARHGQ-UHFFFAOYSA-N; synonyms dithiosalicylic acid; MetaCyc CPD-24873
alloxazine (cpd47153): formula C10H5N4O2, charge -1, mass 214.183; SMILES O=c1[n-]c2nc3ccccc3nc2c(=O)[nH]1; InChIKey HAUGRYOERYOXHX-UHFFFAOYSA-M; synonyms alloxazin; benzo[g]pteridine-2,4(1H,3H)-dione; MetaCyc CPD-23400
alminoprofen (cpd47154): formula C13H16NO2, charge -1, mass 218.275; SMILES C=C(C)CNc1ccc(C(C)C(=O)[O-])cc1; InChIKey FPHLBGOJWPEVME-UHFFFAOYSA-M; synonyms 2-(4-((2-Methylallyl)amino)phenyl)propansaeure; 2-{4-[(2-methylprop-2-en-1-yl)amino]phenyl}propanoic acid; 2-{4-[(2-methylprop-2-en-1-yl)amino]phenyl}propionic acid; BRN 2373633; EB 382; EB-382; Minalfen; acide (methallylamino-4 phenyl)-2 propionique; MetaCyc CPD-25184
naproxcinod (cpd47155): formula C18H21NO6, charge 0, mass 347.367; SMILES COc1ccc2cc([C@H](C)C(=O)OCCCCO[N+](=O)[O-])ccc2c1; InChIKey AKFJWRDCWYYTIG-ZDUSSCGKSA-N; synonyms (S)-2-(6-Methoxy-2-naphthyl)propanoic acid 4-nitrooxybutyl ester; 4-(nitrooxy)butyl (2S)-2-(6-methoxy-2-naphthyl)propanoate; AZD 3582; AZD3582; HCT 3012; Naproxen-N-butyl nitrate; Nitronaproxen; naproxcinodum; MetaCyc CPD-25162
valdecoxib (cpd47156): formula C16H14N2O3S, charge 0, mass 314.358; SMILES Cc1onc(-c2ccccc2)c1-c1ccc(S(N)(=O)=O)cc1; InChIKey LNPDTQAFDNKSHK-UHFFFAOYSA-N; synonyms 4-(5-Methyl-3-phenyl-4-isoxazolyl)benzenesulfonamide; 4-(5-methyl-3-phenyl-1,2-oxazol-4-yl)benzenesulfonamide; Bextra; p-(5-Methyl-3-phenyl-4-isoxazolyl)benzenesulfonamide; valdecoxibum; MetaCyc CPD-25146
4-isopropylcatechol (cpd47157): formula C9H12O2, charge 0, mass 152.193; SMILES CC(C)c1ccc(O)c(O)c1; InChIKey WYVMDJWLFVQZAL-UHFFFAOYSA-N; MetaCyc CPD-23268; reaction: NADH + O2 + 2 H+ + 4-(propan-2-yl)aniline => NAD + NH3 + 4-isopropylcatechol (rxn60533)
lonazolac calcium (cpd47158): formula C34H24CaCl2N4O4, mass 663.574; synonyms Lonazolac calcium salt; calcium bis{[3-(4-chlorophenyl)-1-phenyl-1H-pyrazol-4-yl]acetate}; lonazolac-Ca; lonazolac.Ca; MetaCyc CPD-25106
suxibuzone (cpd47159): formula C24H25N2O6, charge -1, mass 437.471; SMILES CCCCC1(COC(=O)CCC(=O)[O-])C(=O)N(c2ccccc2)N(c2ccccc2)C1=O; InChIKey ONWXNHPOAGOMTG-UHFFFAOYSA-M; synonyms 4-Butyl-4-hydroxymethyl-1,2-diphenyl-3,5-pyrazolidinedione hydrogen succinate; 4-Hydroxymethylbutazolidine hemisuccinate; 4-[(4-butyl-3,5-dioxo-1,2-diphenylpyrazolidin-4-yl)methoxy]-4-oxobutanoic acid; suxibuzona; suxibuzonum; MetaCyc CPD-25090
alpha-hexachlorocyclohexane (cpd47160): MetaCyc CPD-23248
bufexamac (cpd47161): formula C12H17NO3, charge 0, mass 223.271; SMILES CCCCOc1ccc(CC(=O)NO)cc1; InChIKey MXJWRABVEGLYDG-UHFFFAOYSA-N; synonyms 2-(4-butoxyphenyl)-N-hydroxyacetamide; 2-(p-Butoxyphenyl)-acetohydroxamic acid; 4-Butoxy-N-hydroxybenzeneacetamide; 4-Butoxyphenylacetohydroxamic acid; Acide p-butoxyphenylacethydroxamique; Bufexamic acid; bufexamaco; bufexamacum; MetaCyc CPD-25055
arasertaconazole (cpd47162): formula C20H16Cl3N2OS, charge 1, mass 437.77; SMILES Clc1ccc([C@H](Cn2cc[nH+]c2)OCc2csc3c(Cl)cccc23)c(Cl)c1; InChIKey JLGKQTAYUIMGRK-IBGZPJMESA-O; synonyms (R)-sertaconazole; 1-[(2R)-2-[(7-chloro-1-benzothiophen-3-yl)methoxy]-2-(2,4-dichlorophenyl)ethyl]-1H-imidazole; arasertaconazol; arasertaconazolum; MetaCyc CPD-25203
clonixin lysine salt (cpd47163): formula C19H25ClN4O4, mass 408.884; synonyms (2S)-2,6-diazaniumylhexanoate 2-[(3-chloro-2-methylphenyl)amino]nicotinate; 2-(2'-Methyl-3'-chloroanilino)lysine nicotinate; L 104; L-Lysine, mono(2-((3-chloro-2-methylphenyl)amino)-3-pyridinecarboxylate); L-clonixin lysine salt; L-lysine clonixinate; Lysine clonixinate; MetaCyc CPD-25159
flunixin meglumine (cpd47164): formula C21H28F3N3O7, mass 491.463; synonyms 1-deoxy-1-(methylamino)-D-glucitol 2-(2-methyl-3-(perfluoromethyl)anilino)nicotinate; 1-deoxy-1-(methylazaniumyl)-D-glucitol 2-{[2-methyl-3-(trifluoromethyl)phenyl]amino}nicotinate; banamine; flumeglumine; flunixin N-methylglucanine; flunixin-S; MetaCyc CPD-25103